LCT (Homo sapiens): relations recorded in PathBank
The pairs below are inferred automatically from reactions and complexes. Any citations are for those, not for the pair itself.

LCT catalyses a step that follows the step catalysed by TREH.
LCT catalyses a step that precedes the step catalysed by SLC2A4 [PMID 1701966, 1756912, 1918382, 2182619, 2656669, 3103217 and 53 more].